Curated chemical-gene interactions, Comparative Toxicogenomics Database
Organism: Mus musculus

Effects on cell and tissue processes:
- the compound affects aerobic respiration (PMID 38734219)
- [Ketoconazole results in increased susceptibility to the compound] which results in decreased aerobic respiration (PMID 38734219)
- Rifampin inhibits the reaction [the compound affects aerobic respiration] (PMID 38734219)

Compound: humantenmine (MeSH C038679)
